MNXR193080: reaction in the MetaNetX namespace

Reaction: 4-bromo-3-chloroaniline (MNXM1132318) + CO2 (MNXM13) + N,O-dimethylhydroxylamine (MNXM149119) = Chlorbromuron (MNXM46337) + H2O (WATER)
Mass and charge balanced.
EC numbers: 3.5.1.M20; 3.5.1.M21

The same reaction in each source database:
- MetaCyc RXN-21372: chlorobromuron + H2O => N,O-dimethylhydroxylamine + CO2 + 4-bromo-3-chloroaniline
